connective tissue-activating peptide
organism not stated, Comparative Toxicogenomics Database, MeSH C009862

Interactions in context:
- connective tissue-activating peptide binds to and results in decreased activity of OPRM1 protein (PMID 16954126)
